Regulog: BAV2320 - Alcaligenaceae
Species: Alcaligenaceae
Database: RegPrecise 3
Regulator family: GntR/MocR
Regulator type: Transcription factor
Genomes: Bordetella bronchiseptica RB50 (1 genes); Bordetella petrii DSM 12804 (2 genes); Bordetella avium 197N (3 genes)
Most common sites: ACAGACACAGGCTA-(11)-ACCATAACAGAACG-(8)-CCGTCTGTTGTGTC-(11)-TGGCGTGTGACTGT, ACAGGCACAGTTGT-(11)-ACCATAACAGAGTT-(8)-AGATCTGTATCGAT-(11)-GTTGCTGTGCCTGT, TAAGGCACAGTTCT-(11)-ACCATAACAGATGA-(8)-TTGTCTGTTGCGGT-(11)-AACGGTGTGTCTGT, ACAGACACACCGTT-(11)-ACCGCAACAGACAA-(8)-TCATCTGTTATGGT-(11)-AGAACTGTGCCTTA, ACAGTCACACGCCA-(11)-GACACAACAGACGG-(8)-CGTTCTGTTATGGT-(11)-TAGCCTGTGTCTGT

Regulated gene orthologs, most conserved first:
- BAV2318 (hypothetical protein): 3 of 3 genomes (BB2055, Bpet2046, BAV2318)
- BAV2320 (Transcriptional regulator, GntR family): 2 of 3 genomes (Bpet2044, BAV2320)
